# Glucoerucin
KEGG compound C08409
Also called: 4-Methylthiobutyl glucosinolate

[Properties]
* Formula: C12H23NO9S3
* Exact mass: 421.0535
* Mol weight: 421.51

[Reactions]
* 4-Methylthiobutyl-desulfoglucosinolate + 3'-Phosphoadenylyl sulfate <=> Glucoerucin + Adenosine 3',5'-bisphosphate (R08671, EC 2.8.2.-)

[Pathways]
* Glucosinolate biosynthesis (map00966)
* Biosynthesis of secondary metabolites (map01110)
* 2-Oxocarboxylic acid metabolism (map01210)

[Classification]
* Phytochemical compounds > Amino acid related compounds > Glucosinolates > Glucosinolates derived from methionine
* Glycosides > S-glycosides

[Cross-references]
* CAS: 21973-56-8
* PubChem: 10605
* ChEBI: 5404 79325
* KNApSAcK: C00007344
* J-GLOBAL: J225.496D
